A mathematical model

Component GnRH
  GnRH = {0.5 if time >= 0 and time < 0.0666667; 0 if time >= 0.0666667 and time < 0.4; 0.5 if time >= 0.4 and time < 0.466667; 0 if time >= 0.466667 and time < 2.46667; 0.5 if time >= 2.46667 and time < 2.53333; 0 if time >= 2.53333 and time < 2.61667; 0.5 if time >= 2.61667 and time < 2.68333; 0 if time >= 2.68333 and time < 4.68333; 0.5 if time >= 4.68333 and time < 4.75; 0 if time >= 4.75 and time < 4.91667; 0.5 if time >= 4.91667 and time < 4.98333; 0 if time >= 4.98333 and time < 6.98333; 0.5 if time >= 6.98333 and time < 7.06667; 0 if time >= 7.06667 and time < 7.73333; 0.5 if time >= 7.73333 and time < 7.8; 0 if time >= 7.8 and time < 9.8}
Component F
  values: F = 1
  d(F)/dtime = kdf * D - kfb * F * GnRH
Component D
  values: D = 0
  d(D)/dtime = kbd * B - kdf * D
Component B
  values: B = 0
  d(B)/dtime = kfb * F * GnRH - kbd * B
Component R
  values: R = 2115
  d(R)/dtime = s - (a1 + a2 * B) * R
Component C
  values: C = 0
  d(C)/dtime = (a1 + a2 * B) * R
Component model_parameters
  values: kfb = 19.35 second order rate constant, kdf = 2.52 first order rate constant, kbd = 9.91 first order rate constant, a1 = 0.0328 first order rate constant, a2 = 0.083 first order rate constant, s = 6.8 first order rate constant

This is A mathematical model of luteinizing hormone release from ovine pituitary cells in perifusion (CellML model, repository ModelEngineering/ExplorerSB).

Publication: PMID 9843750

The CellML model presented here represents the first "core" model from the published paper which describes the basic dynamics of GnRH-receptor binding in the pituitary and the subsequent release of LH. The model includes two different possible mechanisms to account for the observed disruption of the GnRH-LH relationship in the presence of continuous GnRH exposure: 1) a desensitised receptor, and 2) a limited, yet replenishable, pool of releasable LH. The CellML model runs in COR and OpenCell to replicate the published results. The units have been checked and they are consistent.
ABSTRACT: We model the effect of gonadotropin-releasing hormone (GnRH) on the production of luteinizing hormone (LH) by the ovine pituitary. GnRH, released by the hypothalamus, stimulates the secretion of LH from the pituitary. If stimulus pulses are regular, LH response will follow a similar pattern. However, during application of GnRH at high frequencies or concentrations or with continuous application, the pituitary delivers a decreased release of LH (termed desensitization). The proposed mathematical model consists of a system of nonlinear differential equations and incorporates two possible mechanisms to account for this observed behavior: desensitized receptor and limited, available LH. Desensitization was provoked experimentally in vitro by using ovine pituitary cells in a perifusion system. The model was fit to resulting experimental data by using maximum-likelihood estimation. Consideration of smaller models revealed that the desensitized receptor is significant. Limited, available LH was significant in three of four chambers. Throughout, the proposed model was in excellent agreement with experimental data.
The original paper reference is cited below:
A mathematical model of luteinizing hormone release from ovine pituitary cells in perifusion, K. Heinze, R. W. Keener, and A. R. Midgley, Jr., 1998, American Journal of Physiology, 275, E1061-E1071. PubMed ID: 9843750